# rno-let-7b-5p

Organism: Rattus norvegicus
Source: miRTarBase
Content: experimentally tested microRNA to target interactions; genes are those of the organism named

Repressed targets with strong evidence (1):
- Hmga2 (high mobility group AT-hook 2): Luciferase reporter assay, Western blotting, qRT-PCR, Immunofluorescence (site GGCGCCGACAUUCAAUUUCUACCUCA); PMID 35927640
